EC 1.18.1.2: ferredoxin-NADP+ reductase (BRENDA) (part 14 of 18)
Reaction: 2 reduced ferredoxin + NADP+ + H+ = 2 oxidized ferredoxin + NADPH

Subunits:
- 2-domain structure; Cyanophora paradoxa, Chlamydomonas reinhardtii, Rhodobacter capsulatus, Leptospira interrogans [Ceccarelli 2004]
- 2-domain structure, structure analysis; Escherichia coli, Spinacia oleracea, Azotobacter vinelandii, Anabaena sp. [Ceccarelli 2004]
- 3-domain-structure; Synechococcus sp. [Gomez-Lojero 2003]
- FNR-membrane recruitment motif, FNR-MRM, forms a polyproline helix that interacts with a proline recognition domain on FNR. FNR displays a pH-dependent high affinity to the MRM, loop residues contribute to multiple interactions with both FNR subunits; Pisum sativum [Alte 2010]
- Under oxidizing conditions, Plasmodium falciparum FNR constitutes an inactive dimeric form stabilized by an intermolecular disulfide bond. Monomer-dimer interconversion can be controlled by oxidizing and reducing agents that are possibly present within the apicoplast, such as H2O2, glutathione, and lipoate.; Plasmodium falciparum [Balconi 2009]
- a flexible N-terminal region of enzyme contributes to interaction with ferredoxin. The nicotinamide moiety of NADP+ is accessible to the C-terminal Y314; Zea mays [Maeda 2005]
- chloroplast FNR isozymes are hydrophilic proteins with a molecular weight of approximately 35 kDa. Structure of FNR in complex with ferredoxin, overview; Triticum aestivum, Arabidopsis thaliana, Zea mays [Mulo 2010]
- enzyme forms aggregates in solution which can be prevented by addition of 10% glycerol and 2-mercaptoethanol; Mycobacterium tuberculosis [Fischer 2002]
- structure, primary sequence and oligomeric conformation, comparisons, overview; Bacillus subtilis [Komori 2010b]
- study on enzyme conformation by limited proteolysis. Protein substrate ferredoxin protects ferredoxin-NADP+ reductase against cleavage both at its N-terminal peptide and at its largest sequence insertion of 28 residues; Toxoplasma gondii [Pandini 2006]
- study on structural stability and dynamics of protein by H/D exchange at pD values of 6.0 and 8.0 corresponding to physiological conditions in the chloroplast. Highly protected regions of protein match well with the hydrophobic cores suggested from the crystal structure. The NADP+-binding domain can be divided into two subdomains; Zea mays [Lee 2007a]
- the mtFNR enzymatic region contains at least six highly conserved domains or motifs, including three FAD-diphosphate binding and one NADP+-diphosphate binding motifs; Cryptosporidium parvum [Lei 2010]
- three-dimensional modelling of pFNR protein structure, overview; Triticum aestivum [Moolna 2010]
- three-dimensional structure analysis, intramolecular stabilization and stabilizationof enzyme-substrate complex, overview; Anabaena sp. [Medina 2004]
- three-dimensional structure analysis, overview; Escherichia coli, Spinacia oleracea, Azotobacter vinelandii [Medina 2004]
- three-dimensional structure determination and analysis, overview; Spinacia oleracea, Pisum sativum, Zea mays, Capsicum annuum, Trichormus variabilis [Karplus 2004]
- three-dimensional structure of mutant E139K; Anabaena sp. [Faro 2002]
- x * 28000, SDS-PAGE; Escherichia coli, Arabidopsis thaliana [Takeda 2010, Koskela 2018]
- x * 28800, calculated from amino acid sequence; Arabidopsis thaliana [Koskela 2018]
- x * 28981, calculated from amino acid sequence; Escherichia coli [Takeda 2010]
- x * 30000, about, recombinant His-tagged enzyme SDS-PAGE; Brucella ovis [Perez-Amigot 2019]
- x * 33646, calculated from amino acid sequence; Agarophyton chilense [Vorphal 2017]
- x * 34000, isoform FNRS, x * 46000, isoform FNRL; Synechocystis sp. [Thomas 2006]
- x * 35000, SDS-PAGE; Spinacia oleracea [Szymanska 2010]
- x * 35000, two-domain isoform, SDS-PAGE; Synechocystis sp. PCC 6803, Trichormus variabilis [Alcantara-Sanchez 2017]
- x * 37000, SDS-PAGE; Brassica napus [Tewari 2014]
- x * 38000, recombinant N-terminally truncated enzyme, SDS-PAGE, 1 * 34000, chloroplast enzyme form, SDS-PAGE; Synechocystis sp. [Cassan 2005]
- x * 39190, MALDI-TOF mass spectrometry; Chlorobaculum tepidum [Seo 2018]
- x * 39240, calculated from amino acid sequence; Chlorobaculum tepidum [Seo 2018]
- x * 40000, SDS-PAGE; Bacillus subtilis [Seo 2015a]
- x * 42000, SDS-PAGE; Chlorobaculum tepidum [Seo 2018]
- x * 43415, amino acid sequence calculation, x * 45000, active enzyme form containing the CpcD-like domain, SDS-PAGE, x * 34000, enzyme form lacking the CpcD-like domain, SDS-PAGE, x * 78000, enzyme in complex with phycocyanin, SDS-PAGE; Synechococcus elongatus [Nakajima 2002]
- x * 46000, three-domain isoform, SDS-PAGE; Synechocystis sp. PCC 6803 [Alcantara-Sanchez 2017]
- x * 48000, three-domain isoform, SDS-PAGE; Trichormus variabilis [Alcantara-Sanchez 2017]
- dimer; Anabaena cylindrica, Spinacia oleracea, Bumilleriopsis filiformis [Rowell 1981, Zanetti 1980a, Bookjans 1979a]
- dimer (2 * 34000, SDS-PAGE); Synechocystis sp. [Sato 2011]
- dimer (2 * 40000, SDS-PAGE); Bacillus subtilis [Seo 2004]
- dimer (composed of two different subunits, 1 * 15000 + 1* 36000, SDS-PAGE); Euglena gracilis [Spano 1987]
- dimer (the enzyme undergoes NADP+-dependent dimerization (inactive enzyme form)); Plasmodium falciparum [Milani 2007]
- dimer (two different subunits, SDS-PAGE, occurs in higher concentrations when enzyme is purified with protease inhibitors); Anabaena sp. [Serrano 1986b]
- heterodimer (1 * 52498 + 1 * 34029, calculated from amino acid sequence); Pyrococcus furiosus [Nguyen 2017]
- heterodimer (LFNR1 is essential for the membrane attachment of LFNR2, strongly indicating the formation of a heterodimer); Arabidopsis thaliana [Benz 2010]
- homodimer; Chlorobaculum tepidum [Seo 2016]
- homodimer (2 * 36600, calculated from sequence); Sulfurisphaera tokodaii [Yan 2014]
- homodimer (2 * 40000, SDS-PAGE); Bacillus subtilis [Seo 2015b, Seo 2014]
- homodimer (2 * 45000, gel filtration); Chlorobaculum tepidum [Muraki 2008]
- monomer; Escherichia coli, Spinacia oleracea, Pisum sativum, Zea mays, Rhodobacter capsulatus, Azotobacter vinelandii, Capsicum annuum, Anabaena sp., Cyanobacteria, Chlamydomonas reinhardtii [Carrillo 2003, Jarrett 2002, Decottignies 2003, Valle 2015]
- monomer (1 * 24600, gel filtration); Hydrogenobacter thermophilus [Ikeda 2009]
- monomer (1 * 27000, fast protein liquid chromatography); Pseudomonas putida [Yeom 2009b]
- monomer (1 * 28000, gel filtration); Plasmodium falciparum [Milani 2007]
- monomer (1 * 30000, about, recombinant and native enzyme, SDS-PAGE); Rhodobacter capsulatus [Bittel 2003]
- monomer (1 * 34000, gel filtration); Cyanidium caldarium [Morsy 2008]
- monomer (1 * 35000, SDS-PAGE); Spinacia oleracea [Grzyb 2004]
- monomer (1 * 35000, Sephacryl S-200 gel filtration, native enzyme); Pseudomonas putida [Lee 2007b]
- monomer (1 * 38000 gel filtration); Bumilleriopsis filiformis [Bookjans 1979a, Bookjans 1979b]
- monomer (1 * 39000, wild-type, calculated, 1 * 35000, mutant lacking amino acids 81 to 118); Toxoplasma gondii [Pandini 2006]
- monomer (1 * 40000, recombinant mutant enzymes, SDS-PAGE); Bacillus subtilis [Seo 2015b]
- monomer (1 * 45000, gel filtration, 1 * 39000 glutaraldehyde crosslinking, the difference is due to stabilization of native enzyme in a relatively open conformation, therefore a molecular dimension larger than that of globular proteins of similar mass is observable); Toxoplasma gondii [Singh 2008]
- monomer (1 * 47000, gel filtration); Arthrospira platensis [Morsy 2008]
- monomer (1 * 50000, recombinant enzyme, SDS-PAGE); Mycobacterium tuberculosis [Fischer 2002]
- monomer (X-ray scattering); Leptospira interrogans [Nascimento 2007]

Molecular weight:
- 117000 Da (gel filtration, P-1); Spinacia oleracea [Fredricks 1976]
- 15000 Da (composed of two different subunits, 1 * 15000 + 1* 36000, SDS-PAGE); Euglena gracilis [Spano 1987]
- 24600 Da (gel filtration); Hydrogenobacter thermophilus [Ikeda 2009]
- 27000 Da (SDS-PAGE); Pseudomonas putida [Yeom 2009b]
- 28000 Da (gel filtration); Plasmodium falciparum [Milani 2007]
- 28000 Da (x * 28000, SDS-PAGE); Escherichia coli [Takeda 2010]
- 28600 Da (calculated from amino acid sequence); Pseudomonas putida [Lee 2007b]
- 28981 Da (x * 28981, calculated from amino acid sequence); Escherichia coli [Takeda 2010]
- 29000 Da (SDS-PAGE, purified enzyme); Pseudomonas putida [Lee 2007b]
- 30000 Da (SDS-PAGE); Hydrogenobacter thermophilus [Ikeda 2009]
- 30000 Da (about, gel filtration); Rhodobacter capsulatus [Bittel 2003]
- 31000 Da (truncated form after limited proteolysis with proteases, deletion of N-terminal region); Spinacia oleracea [Gadda 1990]
- 31500 Da (strain MAC, sedimentation equilibrium); Nostoc sp. [Hutber 1978]
- 31970 Da (calculated from amino acid composition, enzyme I); Arthrospira platensis [Masaki 1979]
- 32000 Da (lack of the first 28 amino acid residues after expression in Escherichia coli); Spinacia oleracea [Aliverti 1990]
- 32240 Da (calculated from amino acid composition, enzyme II); Arthrospira platensis [Masaki 1979]
- 33000 36000 ultracentrifugation; Spinacia oleracea [Sherriff 1980]
- 33000 Da (SDS-PAGE); Cyanidium caldarium [Morsy 2008]
- 33000 Da (gel filtration and SDS-PAGE, ultracentrifugation); Arthrospira platensis [Masaki 1979]
- 33000 SDS-PAGE; Spinacia oleracea [Sherriff 1980]
- 33000-35000 Da (gel filtration, SDS-PAGE); Raphanus sativus [Morigasaki 1990]
- 33000-38000 Da (strain 7119, multiple forms); Anabaena sp. [Serrano 1986b]
- 33180 Da (mature protein calculated from amino acid sequence); Capsicum annuum [Dorowski 2001]
- 33300-37000 Da (SDS-PAGE, gel filtration, monomer); Anabaena cylindrica [Rowell 1981]
- 33500-42000 Da (multiple forms: a, b, c, d, e, SDS-PAGE, disc gel electrophoresis); Spinacia oleracea [Gozzer 1977]
- 33800 Da (gel filtration); Pisum sativum [Bowsher 1993]
- 34000 Da (2 * 34000, SDS-PAGE); Synechocystis sp. [Sato 2011]
- 34000 Da (SDS-PAGE, monomer); Spinacia oleracea [Zanetti 1980a]
- 34000 Da (gel filtration); Cyanidium caldarium [Morsy 2008]
- 34000 Da (more intense band of two bands after SDS-PAGE); Trichormus variabilis [Scherer 1988]
- 34000 Da (x * 34000, isoform FNRS, x * 46000, isoform FNRL); Synechocystis sp. [Thomas 2006]
- 34000 Da (x * 38000, recombinant N-terminally truncated enzyme, SDS-PAGE, 1 * 34000, chloroplast enzyme form, SDS-PAGE); Synechocystis sp. [Cassan 2005]
- 34000 Da (x * 43415, amino acid sequence calculation, x * 45000, active enzyme form containing the CpcD-like domain, SDS-PAGE, x * 34000, enzyme form lacking the CpcD-like domain, SDS-PAGE, x * 78000, enzyme in complex with phycocyanin, SDS-PAGE); Synechococcus elongatus [Nakajima 2002]
- 34140 amino acid sequence; Spirulina sp. [Yao 1984]
- 34290 Da (FNR-A, ESI mass spectrometry); Triticum aestivum [Grzyb 2008]
- 34300 Da (FNR-A, gel filtration); Triticum aestivum [Grzyb 2008]
- 35000 Da (1 * 39000, wild-type, calculated, 1 * 35000, mutant lacking amino acids 81 to 118); Toxoplasma gondii [Pandini 2006]
- 35000 Da (FNR-A, SDS-PAGE); Triticum aestivum [Grzyb 2008]
- 35000 Da (SDS-PAGE); Arabidopsis thaliana [Lintala 2007]
- 35000 Da (Sephacryl S-200 gel filtration, native enzyme); Pseudomonas putida [Lee 2007b]
- 35000 Da (after expression in E. coli); Spinacia oleracea [Aliverti 1990]
- 35000 Da (gel filtration); Phaseolus vulgaris [Hirasawa 1990]
- 35000 Da (limited proteolysis to 33 kDa is suppressed by pH 9.3); Spinacia oleracea [Shin 1990]
- 35000 Da (native PAGE); Spinacia oleracea [Grzyb 2004]
- 35000 Da (native reductase, SDS-PAGE); Spinacia oleracea [Gadda 1990]
- 35000 Da (x * 35000, SDS-PAGE); Spinacia oleracea [Szymanska 2010]
- 35440 Da (FNR-B, ESI mass spectrometry); Triticum aestivum [Grzyb 2008]
- 35500 Da (FNR-B, gel filtration); Triticum aestivum [Grzyb 2008]
- 36000 Da; Anabaena sp. [Hurley 1997]
- 36000 Da (FNR-B, SDS-PAGE); Triticum aestivum [Grzyb 2008]
- 36000 Da (SDS-PAGE); Spinacia oleracea, Pisum sativum [Apley 1985, Bowsher 1993, Grzyb 2008]
- 36000 Da (at least 5 molecular forms); Trichormus variabilis [Sancho 1988]
- 36500 Da (native enzyme, gel filtration); Chlamydomonas reinhardtii [Decottignies 2003]
- 36600 Da (2 * 36600, calculated from sequence); Sulfurisphaera tokodaii [Yan 2014]
- 37000 Da; Spinacia oleracea [Bookjans 1978]
- 37000 Da (SDS-PAGE); Spinacia oleracea [Clark 1984]
- 37000 SDS-PAGE, Western blot; Spinacia oleracea [Matthijs 1986]
- 37270 Da (calculated from amino acid sequence); Plasmodium falciparum [Milani 2007]
- 37500 Da (native enzyme, native PAGE); Chlamydomonas reinhardtii [Decottignies 2003]
- 37600 Da (gel filtration, mutant lacking amino acids 81 to 118); Toxoplasma gondii [Pandini 2006]
- 38000 Da (SDS-PAGE); Phaseolus vulgaris [Hirasawa 1990]
- 38000 Da (gel filtration, monomer); Bumilleriopsis filiformis [Bookjans 1979a, Bookjans 1979b]
- 38000 Da (x * 38000, recombinant N-terminally truncated enzyme, SDS-PAGE, 1 * 34000, chloroplast enzyme form, SDS-PAGE); Synechocystis sp. [Cassan 2005]
- 38500 Da (recombinant enzyme, gel filtration); Chlamydomonas reinhardtii [Decottignies 2003]
- 38600 Da (SDS-PAGE); Toxoplasma gondii [Singh 2008]
- 39000 Da (1 * 39000, wild-type, calculated, 1 * 35000, mutant lacking amino acids 81 to 118); Toxoplasma gondii [Pandini 2006]
- 39000 Da (glutaraldehyde crosslinking); Toxoplasma gondii [Singh 2008]
- 40000 Da; Spinacia oleracea [Shin 1971]
- 40000 Da (2 * 40000, SDS-PAGE); Bacillus subtilis [Seo 2004]
- 40000 Da (SDS-PAGE); Toxoplasma gondii [Singh 2009]
- 40000 Da (recombinant mutant enzymes, gel filtration); Bacillus subtilis [Seo 2015b]
- 40000 Da (x * 40000, SDS-PAGE); Bacillus subtilis [Seo 2015a]
- 40410 Da (calculated molecular mass from amino acid analysis of FNR including amino-terminal transit peptide); Capsicum annuum [Dorowski 2001]
- 42000 Da (recombinant enzyme, native PAGE); Chlamydomonas reinhardtii [Decottignies 2003]
- 43415 Da (x * 43415, amino acid sequence calculation, x * 45000, active enzyme form containing the CpcD-like domain, SDS-PAGE, x * 34000, enzyme form lacking the CpcD-like domain, SDS-PAGE, x * 78000, enzyme in complex with phycocyanin, SDS-PAGE); Synechococcus elongatus [Nakajima 2002]
- 45000 Da (2 * 45000, gel filtration); Chlorobaculum tepidum [Muraki 2008]
- 45000 Da (gel filtration); Toxoplasma gondii [Singh 2008]
- 45000 Da (x * 43415, amino acid sequence calculation, x * 45000, active enzyme form containing the CpcD-like domain, SDS-PAGE, x * 34000, enzyme form lacking the CpcD-like domain, SDS-PAGE, x * 78000, enzyme in complex with phycocyanin, SDS-PAGE); Synechococcus elongatus [Nakajima 2002]
- 46000 Da (SDS-PAGE); Arthrospira platensis [Morsy 2008]
- 46000 Da (x * 34000, isoform FNRS, x * 46000, isoform FNRL); Synechocystis sp. [Thomas 2006]
- 46300 Da (gel filtration, wildtype); Toxoplasma gondii [Pandini 2006]
- 47000 Da (gel filtration); Arthrospira platensis [Morsy 2008]
- 48000 Da (SDS-PAGE); Sus scrofa [Gnanaiah 1986]
- 49000 Da (predicted according to protein sequence); Anabaena sp. [Martinez-Julvez 1996]
- 50000 Da (1 * 50000, recombinant enzyme, SDS-PAGE); Mycobacterium tuberculosis [Fischer 2002]
- 50000 Da (gel filtration, P-2); Spinacia oleracea [Fredricks 1976]
- 50320 Da (calculated from cDNA sequence); Rattus norvegicus [Sagara Y.; Watanabe 1999]
- 51000 Da (SDS-PAGE); Rattus norvegicus [Sagara Y.; Watanabe 1999]
- 51500 Da (gel filtration); Sus scrofa [Gnanaiah 1986]
- 52000 Da (gel filtration, SDS-PAGE); Rattus norvegicus [Pedersen 1978]
- 52000 Da (minimum MW, SDS-PAGE); Ovis aries [Yamazaki 1990]
- 52000 Da (weaker band of two bands after SDS-PAGE); Trichormus variabilis [Scherer 1988]
- 52300 Da (calculated from amino acid analysis); Ovis aries [Yamazaki 1990]
- 53000 Da (recombinant enzyme, gel filtration); Mycobacterium tuberculosis [Fischer 2002]
- 60000 Da (fusion protein with glutathione S-transferase); Pisum sativum [Serra 1993]
- 60000 Da (gel filtration); Paenibacillus polymyxa, Synechocystis sp. [Yoch 1973, Sato 2011]
- 70000 Da (SDS-PAGE, dimer); Anabaena cylindrica, Spinacia oleracea [Rowell 1981, Zanetti 1980a]
- 72000 Da (SDS-PAGE); Phaseolus vulgaris [Hirasawa 1990]
- 78000 Da (x * 43415, amino acid sequence calculation, x * 45000, active enzyme form containing the CpcD-like domain, SDS-PAGE, x * 34000, enzyme form lacking the CpcD-like domain, SDS-PAGE, x * 78000, enzyme in complex with phycocyanin, SDS-PAGE); Synechococcus elongatus [Nakajima 2002]
- 80000 Da (SDS-PAGE, occurs in higher concentrations when enzyme is purified with protease inhibitors); Anabaena sp. [Serrano 1986b]
- 80000 Da (gel filtration); Bumilleriopsis filiformis [Bookjans 1979a]
- 88951 Da (mass spectrometry); Pyrococcus furiosus [Nguyen 2017]
- 90000 Da (NaCl solubilized FNR from Spirulina platensis thylakoid membranes contained the 46000 Da FNR and a 17000 Da protein); Arthrospira platensis [Morsy 2008]
- 90000 Da (gel filtration); Chlorobaculum tepidum [Muraki 2008]
- 91000 Da (gel filtration); Chlorobaculum tepidum [Seo 2018]
- 94000 Da (gel filtration); Bacillus subtilis [Seo 2004]
- 97000 Da (gel filtration); Bacillus subtilis [Seo 2014]

References:
[Masaki 1979] Masaki, R.; Wada, K.; Matsubara, H. Isolation and characterization of two ferredoxin-NADP+ reductases from Spirulina platensis (1979), J. Biochem., 86, 951-962.
[Yamazaki 1990] Yamazaki, M.; Ichikawa, Y. Crystallization and comparative characterization of reduced nicotinamide adenine dinucleotide phosphate-ferredoxin reductase from sheep adrenocortical mitochondria (1990), Comp. Biochem. Physiol. B, 96, 93-100.
[Aliverti 1990] Aliverti, A.; Jansen, T.; Zanetti, G.; Ronchi, S.; Herrmann, R.G.; Curti, B. Expression in Escherichia coli of ferredoxin:NADP+ reductase from spinach. Bacterial synthesis of the holoflavoprotein and of an active enzyme form lacking the first 28 amino acid residues of the sequence (1990), Eur. J. Biochem., 191, 551-555.
[Scherer 1988] Scherer, S.; Alpes, I.; Sadowski, H.; B๖ger, P. Ferredoxin-NADP+ oxidoreductase is the respiratory NADPH dehydrogenase of the cyanobacterium Anabaena variabilis (1988), Arch. Biochem. Biophys., 267, 228-235.
[Matthijs 1986] Matthijs, H.C.P.; Coughlan, S.J.; Hind, G. Removal of ferredoxin:NADP+ oxidoreductase from thylakoid membranes, rebinding to depleted membranes, and identification of the binding site (1986), J. Biol. Chem., 261, 12154-12158.
[Yao 1984] Yao, Y.; Tamura, T.; Wada, K.; Matsubara, H.; Kodo, K. Spirulina ferredoxin-NADP+ reductase. The complete amino acid sequence (1984), J. Biochem., 95, 1513-1516.
[Rowell 1981] Rowell, P.; Diez, J.; Apte, S.K.; Stewart, W.D.P. Molecular heterogeneity of ferredoxin:NADP+ oxidoreductase from the cyanobacterium Anabaena cylindrica (1981), Biochim. Biophys. Acta, 657, 507-516.
[Sherriff 1980] Sherriff, S.; Teller, D.C.; Herriott, J.R. Ferredoxin-NADP+ oxidoreductase is active as a monomer with molecular weight 33000-36000 (1980), Arch. Biochem. Biophys., 205, 499-502.
[Zanetti 1980a] Zanetti, G.; Arosio, P. Solubilization from spinach thylakoids of a higher molecular weight form of ferredoxin-NADP+ reductase (1980), FEBS Lett., 111, 373-376.
[Bookjans 1979a] Bookjans, G.; B๖ger, P. Algal ferredoxin-NADP+ reductase with different molecular weight forms (1979), Z. Naturforsch. C, 34, 637-640.
[Bookjans 1978] Bookjans, G.; San Pietro, A.; B๖ger, P. Resolution and reconstitution of spinach ferredoxin-NADP+ reductase (1978), Biochem. Biophys. Res. Commun., 80, 759-765.
[Gozzer 1977] Gozzer, C.; Zanetti, G.; Galliano, M.; Sacchi, G.A.; Minchiotti, L.; Curti, B. Molecular heterogeneity of ferredoxin-NADP+ reductase from spinach leaves (1977), Biochim. Biophys. Acta, 485, 278-290.
[Fredricks 1976] Fredricks, W.W.; Gehl, J.M. Multiple forms of ferredoxin-nicotinamide adenine dinucleotide phosphate reductase from spinach (1976), Arch. Biochem. Biophys., 174, 666-674.
[Morigasaki 1990] Morigasaki, S.; Takata, K.; Suzuki, T.; Wada, K. Purification and characterization of a ferredoxin-NADP+ oxidoreductase-like enzyme from radish root tissues (1990), Plant Physiol., 93, 896-901.
[Hirasawa 1990] Hirasawa, M.; Chang, K.T.; Knaff, D.B. Characterization of a ferredoxin:NADP+ oxidoreductase from a nonphotosynthetic plant tissue (1990), Arch. Biochem. Biophys., 276, 251-258.
[Spano 1987] Spano, A.J.; Schiff, J.A. Purification, properties, and cellular localization of Euglena ferredoxin-NADP reductase (1987), Biochim. Biophys. Acta, 894, 484-498.
[Sancho 1988] Sancho, J.; Peleato, M.L.; Gomez-Moreno, C.; Edmondson, D.E. Purification and properties of ferredoxin-NADP+ oxidoreductase from the nitrogen-fixing cyanobacteria Anabaena variabilis (1988), Arch. Biochem. Biophys., 260, 200-207.
[Gnanaiah 1986] Gnanaiah, W.; Omdahl, J.L. Isolation and characterization of pig kidney mitochondrial ferredoxin:NADP+ oxidoreductase (1986), J. Biol. Chem., 261, 12649-12654.
[Serrano 1986b] Serrano, A. Characterization of cyanobacterial ferredoxin-NADP+ oxidoreductase molecular heterogeneity using chromatofocusing (1986), Anal. Biochem., 154, 441-448.
[Apley 1985] Apley, E.C.; Wagner, R.; Engelbrecht, S. Rapid procedure for the preparation of ferredoxin-NADP+ oxidoreductase in molecularly pure form at 36 kDa (1985), Anal. Biochem., 150, 145-154.
[Hutber 1978] Hutber, G.N.; Smith, A.J.; Rogers, L.J. Isolation of ferredoxin-nicotinamide-adenine dinucleotide phosphate (oxidized) reductase from a prokaryote (1978), Biochem. Soc. Trans., 6, 1214-1216.
[Pedersen 1978] Pedersen, J.I.; Godager, H.K. Purification of NADPH-ferredoxin reductase from rat liver mitochondria (1978), Biochim. Biophys. Acta, 525, 28-36.
[Shin 1971] Shin, M. Ferredoxin-NADP reductase from spinach (1971), Methods Enzymol., 23, 440-447.
[Yoch 1973] Yoch, D.C. Purification and characterization of ferredoxin-nicotinamide adenine dinucleotide phosphate reductase from a nitrogen-fixing bacterium (1973), J. Bacteriol., 116, 384-391.
[Clark 1984] Clark, R.D.; Hawkesford M.J.; Coughlan, J.B.; Hind, G. Association of ferredoxin-NADP+ oxidoreductase with the chloroplast cytochrome b-f complex (1984), FEBS Lett., 174, 137-142.
[Gadda 1990] Gadda, G.; Aliverti, A.; Ronchi, S.; Zanetti, G. Structure-function relationship in spinach ferredoxin-NADP+ reductase as studied by limited proteolysis (1990), J. Biol. Chem., 265, 11955-11959.
[Bookjans 1979b] Bookjans, G.; B๖ger,P. Complex-forming properties of butanedione-modified ferredoxin-NADP+ reductase with NADP+ and ferredoxin (1979), Arch. Biochem. Biophys., 194, 387-393.
[Shin 1990] Shin, M.; Tsujita, M.; Tomizawa, H.; Sakihama, N.; Kamei, K.; Oshino R. Proteolytic degradation of ferredoxin-NADP+ reductase during purification from spinach (1990), Arch. Biochem. Biophys., 279, 97-103.
[Dorowski 2001] Dorowski, A.; Hofmann, A.; Steegborn, C.; Boicu, M.; Huber, R. Crystal structure of paprika ferredoxin-NADP+ reductase (2001), J. Biol. Chem., 276, 9253-9263.
[Bowsher 1993] Bowsher, C.G.; Dunbar, B.; Emes, M.J. The purification and properties of ferredoxin-NADP+ oxidoreductase from roots of Pisum sativum L. (1993), Protein Expr. Purif., 4, 512-518.
[Hurley 1997] Hurley, J.K.; Weber-Main, A.M.; Stankovich, M.T.; Benning, M.M.; Thoden, J.B.; Vanhooke,J.L.; Holden H.M.; Chi Y.K.; Xia, B.; Cheng, H.; Markley,J.L.; Martinez-Julvez, M.; Gomez-Moreno, C.; Schmeits J.L.; Tollin, G. Structure-function relationships in Anabaena ferredoxin: correlations between x-ray crystals structures, reduction potentials, and rate constants of electron transfer to ferredoxin-NADP+ reductase for specific ferredoxin mutants (1997), Biochemistry, 36, 11100-11117.
[Serra 1993] Serra, E.C.; Carillo, N.; Krapp, A.R.; Ceccarelli, E.A. One step purification of plant ferredoxin-NADP+ oxidoreductase expressed in Escherichia coli as fusion with glutathione S-transferase (1993), Protein Expr. Purif., 4, 539-546.
[Sagara Y.; Watanabe 1999] Sagara Y.; Watanabe, Y.; Kodama, H.; Aramaki, H. cDNA cloning, overproduction and characterization of rat adrenodoxin reductase (1999), Biochim. Biophys. Acta, 1434, 284-295.
[Martinez-Julvez 1996] Martinez-Julvez, M.; Hurley, J.K.; Tollin, G.; Gomez-Moreno, C.; Fillat M.F. Overexpression in E. coli of the complete petH gene product from Anabaena: purification and properties of a 49 kDa ferredoxin-NADP+ reductase (1996), Biochim. Biophys. Acta, 1297, 200-206.
[Seo 2004] Seo, D.; Kamino, K.; Inoue, K.; Sakurai, H. Purification and characterization of ferredoxin-NADP+ reductase encoded by Bacillus subtilis yumC (2004), Arch. Microbiol., 182, 80-89.
[Gomez-Lojero 2003] Gomez-Lojero, C.; Perez-Gomez, B.; Shen, G.; Schluchter, W.M.; Bryant, D.A. Interaction of ferredoxin:NADP+ oxidoreductase with phycobilisomes and phycobilisome substructures of the cyanobacterium Synechococcus sp. strain PCC 7002 (2003), Biochemistry, 42, 13800-13811.
[Ceccarelli 2004] Ceccarelli, E.A.; Arakaki, A.K.; Cortez, N.; Carrillo, N. Functional plasticity and catalytic efficiency in plant and bacterial ferredoxin-NADP(H) reductases (2004), Biochim. Biophys. Acta, 1698, 155-165.
[Fischer 2002] Fischer, F.; Raimondi, D.; Aliverti, A.; Zanetti, G. Mycobacterium tuberculosis FprA, a novel bacterial NADPH-ferredoxin reductase (2002), Eur. J. Biochem., 269, 3005-3013.
[Faro 2002] Faro, M.; Frago, S.; Mayoral, T.; Hermoso, J.A.; Sanz-Aparicio, J.; Gomez-Moreno, C.; Medina, M. Probing the role of glutamic acid 139 of Anabaena ferredoxin-NADP+ reductase in the interaction with substrates (2002), Eur. J. Biochem., 269, 4938-4947.
[Carrillo 2003] Carrillo, N.; Ceccarelli, E.A. Open questions in ferredoxin-NADP+ reductase catalytic mechanism (2003), Eur. J. Biochem., 270, 1900-1915.
[Jarrett 2002] Jarrett, J.T.; Wan, J.T. Thermal inactivation of reduced ferredoxin (flavodoxin):NADP+ oxidoreductase from Escherichia coli (2002), FEBS Lett., 529, 237-242.
[Bittel 2003] Bittel, C.; Tabares, L.C.; Armesto, M.; Carrillo, N.; Cortez, N. The oxidant-responsive diaphorase of Rhodobacter capsulatus is a ferredoxin (flavodoxin)-NADP(H) reductase (2003), FEBS Lett., 553, 408-412.
[Cassan 2005] Cassan, N.; Lagoutte, B.; Setif, P. Ferredoxin-NADP+ reductase. Kinetics of electron transfer, transient intermediates, and catalytic activities studied by flash-absorption spectroscopy with isolated photosystem I and ferredoxin (2005), J. Biol. Chem., 280, 25960-25972.
[Grzyb 2004] Grzyb, J.; Waloszek, A.; Latowski, D.; Wieckowski, S. Effect of cadmium on ferredoxin:NADP+ oxidoreductase activity (2004), J. Inorg. Biochem., 98, 1338-1346.
[Medina 2004] Medina, M.; Gomez-Moreno, C. Interaction of ferredoxin-NADP+ reductase with its substrates: optimal interaction for efficient electron transfer (2004), Photosynth. Res., 79, 113-131.
[Karplus 2004] Karplus, P.A.; Faber, H.R. Structural aspects of plant ferredoxin: NADP(+) oxidoreductases (2004), Photosynth. Res., 81, 303-315.
[Nakajima 2002] Nakajima, M.; Sakamoto, T.; Wada, K. The complete purification and characterization of three forms of ferredoxin-NADP+ oxidoreductase from a thermophilic cyanobacterium Synechococcus elongatus (2002), Plant Cell Physiol., 43, 484-493.
[Decottignies 2003] Decottignies, P.; Flesch, V.; Gerard-Hirne, C.; Le Marechal, P. Role of positively charged residues in Chlamydomonas reinhardtii ferredoxin-NADP+-reductase (2003), Plant Physiol. Biochem., 41, 637-642.
[Maeda 2005] Maeda, M.; Lee, Y.H.; Ikegami, T.; Tamura, K.; Hoshino, M.; Yamazaki, T.; Nakayama, M.; Hase, T.; Goto, Y. Identification of the N- and C-terminal substrate binding segments of ferredoxin-NADP+ reductase by NMR (2005), Biochemistry, 44, 10644-10653.
[Pandini 2006] Pandini, V.; Caprini, G.; Tedeschi, G.; Seeber, F.; Zanetti, G.; Aliverti, A. Roles of the species-specific subdomain and the N-terminal peptide of Toxoplasma gondii ferredoxin-NADP+ reductase in ferredoxin binding (2006), Biochemistry, 45, 3563-3571.
[Lee 2007a] Lee, Y.H.; Tamura, K.; Maeda, M.; Hoshino, M.; Sakurai, K.; Takahashi, S.; Ikegami, T.; Hase, T.; Goto, Y. Cores and pH-dependent dynamics of ferredoxin-NADP+ reductase revealed by hydrogen/deuterium exchange (2007), J. Biol. Chem., 282, 5959-5967.
[Milani 2007] Milani, M.; Balconi, E.; Aliverti, A.; Mastrangelo, E.; Seeber, F.; Bolognesi, M.; Zanetti, G. Ferredoxin-NADP(+) reductase from Plasmodium falciparum undergoes NADP(+)-dependent dimerization and inactivation: functional and crystallographic analysis (2007), J. Mol. Biol., 367, 501-513.
[Thomas 2006] Thomas, J.C.; Ughy, B.; Lagoutte, B.; Ajlani, G. A second isoform of the ferredoxin:NADP oxidoreductase generated by an in-frame initiation of translation (2006), Proc. Natl. Acad. Sci. USA, 103, 18368-18373.
[Muraki 2008] Muraki, N.; Seo, D.; Shiba, T.; Sakurai, T.; Kurisu, G. Crystallization and preliminary X-ray studies of ferredoxin-NAD(P)+ reductase from Chlorobium tepidum (2008), Acta Crystallogr. Sect. F, 64, 186-189.
[Nascimento 2007] Nascimento, A.S.; Catalano-Dupuy, D.L.; Bernardes, A.; Neto, M.d.e..O.; Santos, M.A.; Ceccarelli, E.A.; Polikarpov, I. Crystal structures of Leptospira interrogans FAD-containing ferredoxin-NADP+ reductase and its complex with NADP+ (2007), BMC Struct. Biol., 7, 69.
[Lee 2007b] Lee, Y.; Yeom, J.; Kang, Y.S.; Kim, J.; Sung, J.S.; Jeon, C.O.; Park, W. Molecular characterization of fprB (ferredoxin-NADP+ reductase) in Pseudomonas putida KT2440 (2007), J. Microbiol. Biotechnol., 17, 1504-1512.
[Grzyb 2008] Grzyb, J.; Malec, P.; Rumak, I.; Garstka, M.; Strzalka, K. Two isoforms of ferredoxin:NADP(+) oxidoreductase from wheat leaves: purification and initial biochemical characterization (2008), Photosynth. Res., 96, 99-112.
[Lintala 2007] Lintala, M.; Allahverdiyeva, Y.; Kidron, H.; Piippo, M.; Battchikova, N.; Suorsa, M.; Rintamaeki, E.; Salminen, T.A.; Aro, E.M.; Mulo, P. Structural and functional characterization of ferredoxin-NADP+-oxidoreductase using knock-out mutants of Arabidopsis (2007), Plant J., 49, 1041-1052.
[Balconi 2009] Balconi, E.; Pennati, A.; Crobu, D.; Pandini, V.; Cerutti, R.; Zanetti, G.; Aliverti, A. The ferredoxin-NADP+ reductase/ferredoxin electron transfer system of Plasmodium falciparum (2009), FEBS J., 276, 3825-3836.
[Ikeda 2009] Ikeda, T.; Nakamura, M.; Arai, H.; Ishii, M.; Igarashi, Y. Ferredoxin-NADP reductase from the thermophilic hydrogen-oxidizing bacterium, Hydrogenobacter thermophilus TK-6 (2009), FEMS Microbiol. Lett., 297, 124-130.
[Yeom 2009b] Yeom, J.; Jeon, C.O.; Madsen, E.L.; Park, W. In vitro and in vivo interactions of ferredoxin-NADP+ reductases in Pseudomonas putida (2009), J. Biochem., 145, 481-491.
[Singh 2009] Singh, K.; Bhakuni, V. Guanidine hydrochloride- and urea-induced unfolding of Toxoplasma gondii ferredoxin-NADP+ reductase: stabilization of a functionally inactive holo-intermediate (2009), J. Biochem., 145, 721-731.
[Morsy 2008] Morsy, F.; Nakajima, M.; Yoshida, T.; Fujiwara, T.; Sakamoto, T.; Wada, K. Subcellular localization of ferredoxin-NADP+ oxidoreductase in phycobilisome retaining oxygenic photosysnthetic organisms (2008), Photosynth. Res., 95, 73-85.
[Singh 2008] Singh, K.; Bhakuni, V. Toxoplasma gondii ferredoxin-NADP+ reductase: Role of ionic interactions in stabilization of native conformation and structural cooperativity (2008), Proteins, 71, 1879-1888.
[Mulo 2010] Mulo, P. Chloroplast-targeted ferredoxin-NADP+ oxidoreductase (FNR): Structure, function and location (2010), Biochim. Biophys. Acta, 1807, 927-934.
[Moolna 2010] Moolna, A.; Bowsher, C.G. The physiological importance of photosynthetic ferredoxin NADP+ oxidoreductase (FNR) isoforms in wheat (2010), J. Exp. Bot., 61, 2669-2681.
[Szymanska 2010] Szymanska, R.; Dluzewska, J.; Slesak, I.; Kruk, J. Ferredoxin:NADP+ oxidoreductase bound to cytochrome b6f complex is active in plastoquinone reduction: implications for cyclic electron transport (2010), Physiol. Plant., 141, 289-298.
[Alte 2010] Alte, F.; Stengel, A.; Benz, J.P.; Petersen, E.; Soll, J.; Groll, M.; Boelter, B. Ferredoxin:NADPH oxidoreductase is recruited to thylakoids by binding to a polyproline type II helix in a pH-dependent manner (2010), Proc. Natl. Acad. Sci. USA, 107, 19260-19265.
[Lei 2010] Lei, C.; Rider, S.D.; Wang, C.; Zhang, H.; Tan, X.; Zhu, G. The apicomplexan Cryptosporidium parvum possesses a single mitochondrial-type ferredoxin and ferredoxin:NADP+ reductase system (2010), Protein Sci., 19, 2073-2084.
[Komori 2010b] Komori, H.; Seo, D.; Sakurai, T.; Higuchi, Y. Crystal structure analysis of Bacillus subtilis ferredoxin-NADP+ oxidoreductase and the structural basis for its substrate selectivity (2010), Protein Sci., 19, 2279-2290.
[Benz 2010] Benz, J.P.; Lintala, M.; Soll, J.; Mulo, P.; Boelter, B. A new concept for ferredoxin-NADP(H) oxidoreductase binding to plant thylakoids (2010), Trends Plant Sci., 15, 608-613.
[Takeda 2010] Takeda, K.; Sato, J.; Goto, K.; Fujita, T.; Watanabe, T.; Abo, M.; Yoshimura, E.; Nakagawa, J.; Abe, A.; Kawasaki, S.; Niimura, Y. Escherichia coli ferredoxin-NADP+ reductase and oxygen-insensitive nitroreductase are capable of functioning as ferric reductase and of driving the Fenton reaction (2010), Biometals, 23, 727-737.
[Sato 2011] Sato, J.; Takeda, K.; Nishiyama, R.; Watanabe, T.; Abo, M.; Yoshimura, E.; Nakagawa, J.; Abe, A.; Kawasaki, S.; Niimura, Y. Synechocystis ferredoxin-NADP+ oxidoreductase is capable of functioning as ferric reductase and of driving the Fenton reaction in the absence or presence of free flavin (2011), Biometals, 24, 311-321.
[Yan 2014] Yan, Z.; Nam, Y.W.; Fushinobu, S.; Wakagi, T. Sulfolobus tokodaii ST2133 is characterized as a thioredoxin reductase-like ferredoxin:NADP+ oxidoreductase (2014), Extremophiles, 18, 99-110.
[Seo 2015a] Seo, D.; Naito, H.; Nishimura, E.; Sakurai, T. Replacement of Tyr50 stacked on the si-face of the isoalloxazine ring of the flavin adenine dinucleotide prosthetic group modulates Bacillus subtilis ferredoxin-NADP+ oxidoreductase activity toward NADPH (2015), Photosynth. Res., 125, 321-328.
[Valle 2015] Valle, L.; Abatedaga, I.; Vieyra, F.E.; Bortolotti, A.; Cortez, N.; Borsarelli, C.D. Enhancement of photophysical and photosensitizing properties of flavin adenine dinucleotide by mutagenesis of the C-terminal extension of a bacterial flavodoxin reductase (2015), Chemphyschem, 16, 872-883 .
[Seo 2015b] Seo, D.; Naito, H.; Nishimura, E.; Sakurai, T. Replacement of Tyr50 stacked on the si-face of the isoalloxazine ring of the flavin adenine dinucleotide prosthetic group modulates Bacillus subtilis ferredoxin-NADP+ oxidoreductase activity toward NADPH (2015), Photosynth. Res., 125, 321-328 .
[Seo 2016] Seo, D.; Kitashima, M.; Sakurai, T.; Inoue, K. Kinetics of NADP+/NADPH reduction-oxidation catalyzed by the ferredoxin-NAD(P)+ reductase from the green sulfur bacterium Chlorobaculum tepidum (2016), Photosynth. Res., 130, 479-489 .
[Tewari 2014] Tewari, R.; Satoh, M.; Kado, S.; Mishina, K.; Anma, M.; Enami, K.; Hanaoka, M.; Watanabe, M. Overproduction of stromal ferredoxin NADPH oxidoreductase in H2O2-accumulating Brassica napus leaf protoplasts (2014), Plant Mol. Biol., 86, 627-639 .
[Vorphal 2017] Vorphal, M.A.; Bruna, C.; Wandersleben, T.; Dagnino-Leone, J.; Lobos-Gonzalez, F.; Uribe, E.; Martinez-Oyanedel, J.; Bunster, M. Molecular and functional characterization of ferredoxin NADP(H) oxidoreductase from Gracilaria chilensis and its complex with ferredoxin (2017), Biol. Res., 50, 39 .
[Alcantara-Sanchez 2017] Alcantara-Sanchez, F.; Leyva-Castillo, L.E.; Chagolla-Lopez, A.; Gonzalez de la Vara, L.; Gomez-Lojero, C. Distribution of isoforms of ferredoxin-NADP+ reductase (FNR) in cyanobacteria in two growth conditions (2017), Int. J. Biochem. Cell Biol., 85, 123-134 .
[Nguyen 2017] Nguyen, D.M.N.; Schut, G.J.; Zadvornyy, O.A.; Tokmina-Lukaszewska, M.; Poudel, S.; Lipscomb, G.L.; Adams, L.A.; Dinsmore, J.T.; Nixon, W.J.; Boyd, E.S.; Bothner, B.; Peters, J.W.; Adams, M.W.W. Two functionally distinct NADP+-dependent ferredoxin oxidoreductases maintain the primary redox balance of Pyrococcus furiosus (2017), J. Biol. Chem., 292, 14603-14616 .
[Seo 2018] Seo, D.; Asano, T. C-terminal residues of ferredoxin-NAD(P)+ reductase from Chlorobaculum tepidum are responsible for reaction dynamics in the hydride transfer and redox equilibria with NADP+/NADPH (2018), Photosynth. Res., 136, 275-290 .
[Koskela 2018] Koskela, M.M.; Dahlstroem, K.M.; Goni, G.; Lehtimaeki, N.; Nurmi, M.; Velazquez-Campoy, A.; Hanke, G.; Boelter, B.; Salminen, T.A.; Medina, M.; Mulo, P. Arabidopsis FNRL protein is an NADPH-dependent chloroplast oxidoreductase resembling bacterial ferredoxin-NADP+ reductases (2018), Physiol. Plant., 162, 177-190 .
[Seo 2014] Seo, D.; Asano, T.; Komori, H.; Sakurai, T. Role of the C-terminal extension stacked on the re-face of the isoalloxazine ring moiety of the flavin adenine dinucleotide prosthetic group in ferredoxin-NADP+ oxidoreductase from Bacillus subtilis (2014), Plant Physiol. Biochem., 81, 143-148 .
[Perez-Amigot 2019] Perez-Amigot, D.; Taleb, V.; Boneta, S.; Anoz-Carbonell, E.; Sebastian, M.; Velazquez-Campoy, A.; Polo, V.; Martinez-Julvez, M.; Medina, M. Towards the competent conformation for catalysis in the ferredoxin-NADP+ reductase from the Brucella ovis pathogen (2019), Biochim. Biophys. Acta, 1860, 148058.